A mathematical model (Homo sapiens)

Compartments: plasma membrane (size 1) GO:0005886; endosomes (size 1) GO:0005768; lysosomes (size 1) GO:0005764; medium (size 1) GO:0005615; endosomal membrane (size 1) GO:0010008; cytoplasm (size 1) GO:0005829

Species
- EGF [medium]: symbol c1; initial 1e-11; fixed; UniProt P01133 EGF; GO:0005154. EGF , medium
- ErbB1:ATP [plasma membrane]: symbol c2; initial 0; CHEBI:15422; UniProt P00533 EGFR. ErbB1:ATP , plasma membrane
- EGF:ErbB1:ATP [plasma membrane]: symbol c3; initial 0; UniProt P01133 EGF; CHEBI:15422; UniProt P00533 EGFR. EGF:ErbB1:ATP , plasma membrane
- (ErbB2:ErbB3): symbol c288; in plasma membrane; initial 0; UniProt P21860 ERBB3; UniProt P04626 ERBB2. (ErbB2:ErbB3) , plasma membrane
- (ErbB3:ErbB2)_P [plasma membrane]: symbol c335; initial 0; KEGG C00562; UniProt P04626 ERBB2; UniProt P21860 ERBB3. (ErbB3:ErbB2)#P , plasma membrane
- ErbB2:ErbB4: symbol c117; in plasma membrane; initial 0; UniProt P04626 ERBB2; UniProt Q15303 ERBB4. ErbB2:ErbB4 , plasma membrane
- (ErbB4:ErbB2)_P [plasma membrane]: symbol c336; initial 0; UniProt Q15303 ERBB4; UniProt P04626 ERBB2. (ErbB4:ErbB2)#P , plasma membrane
- ErbB1:Inh: symbol c286; in plasma membrane; initial 0; UniProt P00533 EGFR. ErbB1:Inh , plasma membrane
- EGF:ErbB1:Inh: symbol c499; in plasma membrane; initial 0; UniProt P01133 EGF; UniProt P00533 EGFR. EGF:ErbB1:Inh , plasma membrane
- (EGF:ErbB1:ATP::EGF:ErbB1:Inh): symbol c500; in plasma membrane; initial 0; UniProt P01133 EGF; CHEBI:15422; UniProt P00533 EGFR. (EGF:ErbB1:ATP::EGF:ErbB1:Inh) , plasma membrane
- 2(EGF:ErbB1:Inh): symbol c501; in plasma membrane; initial 0; UniProt P01133 EGF; UniProt P00533 EGFR. 2(EGF:ErbB1:Inh) , plasma membrane
- 2(EGF:ErbB1:ATP) [plasma membrane]: symbol c4; initial 0; UniProt P01133 EGF; CHEBI:15422; UniProt P00533 EGFR. 2(EGF:ErbB1:ATP) , plasma membrane
- EGF:ErbB1:ATP [endosomal membrane]: symbol c10; initial 0; UniProt P01133 EGF; CHEBI:15422; UniProt P00533 EGFR. EGF:ErbB1:ATP , endosomal membrane
- 2(EGF:ErbB1:ATP) [endosomal membrane]: symbol c11; initial 0; UniProt P01133 EGF; CHEBI:15422; UniProt P00533 EGFR. 2(EGF:ErbB1:ATP) , endosomal membrane
- ErbB2 [plasma membrane]: symbol c141; initial 462000; UniProt P04626 ERBB2. ErbB2 , plasma membrane
- EGF:ErbB1:ErbB2: symbol c145; in plasma membrane; initial 0; UniProt P01133 EGF; UniProt P04626 ERBB2; UniProt P00533 EGFR. EGF:ErbB1:ErbB2 , plasma membrane
- ErbB3 [plasma membrane]: symbol c140; initial 6230. ErbB3 , plasma membrane
- EGF:ErbB1:ErbB3: symbol c146; in plasma membrane; initial 0; UniProt P01133 EGF; UniProt P00533 EGFR. EGF:ErbB1:ErbB3 , plasma membrane
- ErbB4 [plasma membrane]: symbol c143; initial 794. ErbB4 , plasma membrane
- EGF:ErbB1:ErbB4: symbol c147; in plasma membrane; initial 0; UniProt P01133 EGF; UniProt P00533 EGFR. EGF:ErbB1:ErbB4 , plasma membrane
- ErbB2 [endosomal membrane]: symbol c155; initial 0. ErbB2 , endosomal membrane
- (EGF:ErbB1:ErbB2): symbol c159; in endosomal membrane; initial 0; UniProt P01133 EGF; UniProt P00533 EGFR. (EGF:ErbB1:ErbB2) , endosomal membrane
- ErbB3 [endosomal membrane]: symbol c154; initial 0. ErbB3 , endosomal membrane
- (EGF:ErbB1:ErbB3): symbol c160; in endosomal membrane; initial 0; UniProt P01133 EGF; UniProt P00533 EGFR. (EGF:ErbB1:ErbB3) , endosomal membrane
- ErbB4 [endosomal membrane]: symbol c156; initial 0. ErbB4 , endosomal membrane
- (EGF:ErbB1:ErbB4): symbol c161; in endosomal membrane; initial 0; UniProt P01133 EGF; UniProt P00533 EGFR. (EGF:ErbB1:ErbB4) , endosomal membrane
- EGF:ErbB1:Inh:ErB2: symbol c492; in plasma membrane; initial 0; UniProt P01133 EGF; UniProt P00533 EGFR. EGF:ErbB1:Inh:ErB2 , plasma membrane
- EGF:ErbB1:Inh:ErB3: symbol c493; in plasma membrane; initial 0; UniProt P01133 EGF; UniProt P00533 EGFR. EGF:ErbB1:Inh:ErB3 , plasma membrane
- EGF:ErbB1:Inh:ErB4: symbol c494; in plasma membrane; initial 0; UniProt P01133 EGF; UniProt P00533 EGFR. EGF:ErbB1:Inh:ErB4 , plasma membrane
- ErbB2:Inh [plasma membrane]: symbol c502; initial 0. ErbB2:Inh , plasma membrane
- (EGF:ErbB1:ErbB2):Inh: symbol c504; in plasma membrane; initial 0; UniProt P01133 EGF; UniProt P00533 EGFR. (EGF:ErbB1:ErbB2):Inh , plasma membrane
- ErbB4:Inh [plasma membrane]: symbol c503; initial 0. ErbB4:Inh , plasma membrane
- (EGF:ErbB1:ErbB3)_P:Inh [plasma membrane]: symbol c505; initial 0; UniProt P01133 EGF; UniProt P00533 EGFR. (EGF:ErbB1:ErbB3)#P:Inh , plasma membrane
- ErbB3:Inh: symbol c506; in plasma membrane; initial 0. ErbB3:Inh , plasma membrane
- (EGF:ErbB1:ErbB3)_P:Inh [plasma membrane]: symbol c507; initial 0; UniProt P01133 EGF; UniProt P00533 EGFR. (EGF:ErbB1:ErbB3)#P:Inh , plasma membrane
- ATP  1.2e9: symbol c105; in cytoplasm; initial 1.2e+09. ATP 1.2e9
- (EGF:ErbB1:ErbB2):ATP: symbol c123; in cytoplasm; initial 0; UniProt P01133 EGF; UniProt P00533 EGFR. (EGF:ErbB1:ErbB2):ATP , cytoplasm
- (EGF:ErbB1:ErbB3):ATP: symbol c124; in cytoplasm; initial 0; UniProt P01133 EGF; UniProt P00533 EGFR. (EGF:ErbB1:ErbB3):ATP , cytoplasm
- (EGF:ErbB1:ErbB4):ATP: symbol c125; in cytoplasm; initial 0; UniProt P01133 EGF; UniProt P00533 EGFR. (EGF:ErbB1:ErbB4):ATP , cytoplasm
- 2(EGF:ErbB1):ATP: symbol c126; in cytoplasm; initial 0; UniProt P01133 EGF; UniProt P00533 EGFR. 2(EGF:ErbB1):ATP , cytoplasm
- 2(EGF:ErbB1:ATP)-FullActive: symbol c116; in cytoplasm; initial 0; UniProt P01133 EGF; UniProt P00533 EGFR. 2(EGF:ErbB1:ATP)-FullActive , cytoplasm
- EGF:ErbB1:ErbB2:ATP: symbol c122; in cytoplasm; initial 0; UniProt P01133 EGF; UniProt P00533 EGFR. EGF:ErbB1:ErbB2:ATP , cytoplasm
- EGF:ErbB1:ErbB3:ATP: symbol c127; in cytoplasm; initial 0; UniProt P01133 EGF; UniProt P00533 EGFR. EGF:ErbB1:ErbB3:ATP , cytoplasm
- EGF:ErbB1:ErbB4:ATP: symbol c128; in cytoplasm; initial 0; UniProt P01133 EGF; UniProt P00533 EGFR. EGF:ErbB1:ErbB4:ATP , cytoplasm
- ErbB2:ErbB2_P: symbol c284; in endosomal membrane; initial 0. ErbB2:ErbB2#P , endosomal membrane
- ErbB2:ErbB2_P:ATP: symbol c129; in cytoplasm; initial 0. ErbB2:ErbB2#P:ATP , cytoplasm
- (ErbB1:ErbB2)_P:GAP:Grb2:Gab1: symbol c427; in plasma membrane; initial 0. (ErbB1:ErbB2)#P:GAP:Grb2:Gab1 , plasma membrane
- (ErbB1:ErbB2)_P:GAP:Grb2:Gab1:ATP: symbol c130; in cytoplasm; initial 0. (ErbB1:ErbB2)#P:GAP:Grb2:Gab1:ATP , cytoplasm
- (ErbB1:ErbB3)_P:GAP:Grb2:Gab1: symbol c428; in plasma membrane; initial 0. (ErbB1:ErbB3)#P:GAP:Grb2:Gab1 , plasma membrane
- (ErbB1:ErbB3)_P:GAP:Grb2:Gab1:ATP: symbol c131; in cytoplasm; initial 0. (ErbB1:ErbB3)#P:GAP:Grb2:Gab1:ATP , cytoplasm
- (ErbB1:ErbB4)_P:GAP:Grb2:Gab1: symbol c429; in plasma membrane; initial 0. (ErbB1:ErbB4)#P:GAP:Grb2:Gab1 , plasma membrane
- (ErbB1:ErbB4)_P:GAP:Grb2:Gab1:ATP: symbol c132; in cytoplasm; initial 0. (ErbB1:ErbB4)#P:GAP:Grb2:Gab1:ATP , cytoplasm
- 2(ErbB2)_P:GAP:Grb2:Gab1: symbol c436; in plasma membrane; initial 0. 2(ErbB2)#P:GAP:Grb2:Gab1 , plasma membrane
- 2(ErbB2)_P:GAP:Grb2:Gab1:ATP: symbol c133; in cytoplasm; initial 0. 2(ErbB2)#P:GAP:Grb2:Gab1:ATP , cytoplasm
- (ErbB3:ErbB2)_P:GAP:Grb2:Gab1: symbol c439; in plasma membrane; initial 0. (ErbB3:ErbB2)#P:GAP:Grb2:Gab1 , plasma membrane
- (ErbB3:ErbB2)_P:GAP:Grb2:Gab1:ATP: symbol c134; in cytoplasm; initial 0. (ErbB3:ErbB2)#P:GAP:Grb2:Gab1:ATP , cytoplasm
- (ErbB4:ErbB2)_P:GAP:Grb2:Gab1: symbol c442; in plasma membrane; initial 0. (ErbB4:ErbB2)#P:GAP:Grb2:Gab1 , plasma membrane
- (ErbB4:ErbB2)_P:GAP:Grb2:Gab1:ATP: symbol c135; in cytoplasm; initial 0. (ErbB4:ErbB2)#P:GAP:Grb2:Gab1:ATP , cytoplasm
- 2(EGF:ErbB1)_P:GAP:Grb2:Gab1: symbol c483; in plasma membrane; initial 0. 2(EGF:ErbB1)#P:GAP:Grb2:Gab1 , plasma membrane
- 2(EGF:ErbB1)_P:GAP:Grb2:Gab1:ATP: symbol c136; in cytoplasm; initial 0. 2(EGF:ErbB1)#P:GAP:Grb2:Gab1:ATP , cytoplasm
- (HRG:ErbB3:ErbB1) [plasma membrane]: symbol c516; initial 0. (HRG:ErbB3:ErbB1) , plasma membrane
- (HRG:ErbB3:ErbB1):ATP: symbol c137; in cytoplasm; initial 0. (HRG:ErbB3:ErbB1):ATP , cytoplasm
- (HRG:ErbB4:ErbB1) [plasma membrane]: symbol c517; initial 0. (HRG:ErbB4:ErbB1) , plasma membrane
- (HRG:ErbB4:ErbB1):ATP: symbol c138; in cytoplasm; initial 0. (HRG:ErbB4:ErbB1):ATP , cytoplasm
- (HRG:ErbB4):ErbB2: symbol c345; in plasma membrane; initial 0. (HRG:ErbB4):ErbB2 , plasma membrane
- (HRG:ErbB4):ErbB2:ATP: symbol c139; in cytoplasm; initial 0. (HRG:ErbB4):ErbB2:ATP , cytoplasm
- (HRG:ErbB3):ErbB2: symbol c355; in plasma membrane; initial 0. (HRG:ErbB3):ErbB2 , plasma membrane
- (HRG:ErbB3):ErbB2:ATP: symbol c168; in plasma membrane; initial 0. (HRG:ErbB3):ErbB2:ATP , plasma membrane
- (HRG:ErbB3):ErbB2): symbol c421; in endosomal membrane; initial 0. ((HRG:ErbB3):ErbB2) , endosomal membrane
- ((HRG:ErbB3):ErbB2):ATP: symbol c169; in plasma membrane; initial 0. ((HRG:ErbB3):ErbB2):ATP , plasma membrane
- ((HRG:ErbB4):ErbB2): symbol c422; in endosomal membrane; initial 0. ((HRG:ErbB4):ErbB2) , endosomal membrane
- ((HRG:ErbB4):ErbB2):ATP: symbol c170; in endosomal membrane; initial 0. ((HRG:ErbB4):ErbB2):ATP , endosomal membrane
- 2(EGF:ErbB1)_P:GAP:Grb2 [plasma membrane]: symbol c23; initial 0. 2(EGF:ErbB1)#P:GAP:Grb2 , plasma membrane
- cPP [plasma membrane]: symbol c12; initial 4498.73. cPP , plasma membrane
- 2(EGF:ErbB1)_P:GAP:Grb2:cPP: symbol c7; in plasma membrane; initial 0. 2(EGF:ErbB1)#P:GAP:Grb2:cPP , plasma membrane
- 2(EGF:ErbB1)_P:GAP:Grb2:Sos [plasma membrane]: symbol c25; initial 0. 2(EGF:ErbB1)#P:GAP:Grb2:Sos , plasma membrane
- 2(EGF:ErbB1)_P:GAP:Grb2:Sos:cPP: symbol c88; in plasma membrane; initial 0. 2(EGF:ErbB1)#P:GAP:Grb2:Sos:cPP , plasma membrane
- 2(EGF:ErbB1)_P:GAP:Grb2:Sos:(Ras:GDP) [plasma membrane]: symbol c27; initial 0. 2(EGF:ErbB1)#P:GAP:Grb2:Sos:(Ras:GDP) , plasma membrane
- 2(EGF:ErbB1)_P:GAP:Grb2:Sos:(Ras:GDP):cPP: symbol c89; in plasma membrane; initial 0. 2(EGF:ErbB1)#P:GAP:Grb2:Sos:(Ras:GDP):cPP , plasma membrane
- 2(EGF:ErbB1)_P:GAP:Grb2:Sos:(Ras:GTP) [plasma membrane]: symbol c29; initial 0. 2(EGF:ErbB1)#P:GAP:Grb2:Sos:(Ras:GTP) , plasma membrane
- 2(EGF:ErbB1)_P:GAP:Grb2:Sos:(Ras:GTP):cPP: symbol c90; in plasma membrane; initial 0. 2(EGF:ErbB1)#P:GAP:Grb2:Sos:(Ras:GTP):cPP , plasma membrane
- 2(EGF:ErbB1)_P:GAP:(Shc_P):Grb2 [plasma membrane]: symbol c34; initial 0. 2(EGF:ErbB1)#P:GAP:(Shc#P):Grb2 , plasma membrane
- 2(EGF:ErbB1)_P:GAP:(Shc_P):Grb2:cPP: symbol c91; in plasma membrane; initial 0. 2(EGF:ErbB1)#P:GAP:(Shc#P):Grb2:cPP , plasma membrane
- 2(EGF:ErbB1)_P:GAP:(Shc_P):Grb2:Sos [plasma membrane]: symbol c35; initial 0. 2(EGF:ErbB1)#P:GAP:(Shc#P):Grb2:Sos , plasma membrane
- 2(EGF:ErbB1)_P:GAP:(Shc_P):Grb2:Sos:cPP: symbol c92; in plasma membrane; initial 0. 2(EGF:ErbB1)#P:GAP:(Shc#P):Grb2:Sos:cPP , plasma membrane
- 2(EGF:ErbB1)_P:GAP:(Shc_P):Grb2:Sos:(Ras:GDP) [plasma membrane]: symbol c36; initial 0. 2(EGF:ErbB1)#P:GAP:(Shc#P):Grb2:Sos:(Ras:GDP) , plasma membrane
- 2(EGF:ErbB1)_P:GAP:(Shc_P):Grb2:Sos:(Ras:GDP):cPP: symbol c93; in plasma membrane; initial 0. 2(EGF:ErbB1)#P:GAP:(Shc#P):Grb2:Sos:(Ras:GDP):cPP , plasma membrane
- 2(EGF:ErbB1)_P:GAP:(Shc_P):Grb2:Sos:(Ras:GTP) [plasma membrane]: symbol c37; initial 0. 2(EGF:ErbB1)#P:GAP:(Shc#P):Grb2:Sos:(Ras:GTP) , plasma membrane
- 2(EGF:ErbB1)_P:GAP:(Shc_P):Grb2:Sos:(Ras:GTP):cPP: symbol c94; in plasma membrane; initial 0. 2(EGF:ErbB1)#P:GAP:(Shc#P):Grb2:Sos:(Ras:GTP):cPP , plasma membrane
- (ErbB1:ErbB2)_P:GAP:(Shc_P):Grb2 [plasma membrane]: symbol c189; initial 0. (ErbB1:ErbB2)#P:GAP:(Shc#P):Grb2 , plasma membrane
- (ErbB1:ErbB2)_P:GAP:(Shc_P):Grb2:cPP: symbol c195; in plasma membrane; initial 0. (ErbB1:ErbB2)#P:GAP:(Shc#P):Grb2:cPP , plasma membrane
- (ErbB1:ErbB3)_P:GAP:(Shc_P):Grb2 [plasma membrane]: symbol c190; initial 0. (ErbB1:ErbB3)#P:GAP:(Shc#P):Grb2 , plasma membrane
- (ErbB1:ErbB3)_P:GAP:(Shc_P):Grb2:cPP: symbol c196; in plasma membrane; initial 0. (ErbB1:ErbB3)#P:GAP:(Shc#P):Grb2:cPP , plasma membrane
- (ErbB1:ErbB4)_P:GAP:(Shc_P):Grb2 [plasma membrane]: symbol c191; initial 0. (ErbB1:ErbB4)#P:GAP:(Shc#P):Grb2 , plasma membrane
- (ErbB1:ErbB4)_P:GAP:(Shc_P):Grb2:cPP: symbol c197; in plasma membrane; initial 0. (ErbB1:ErbB4)#P:GAP:(Shc#P):Grb2:cPP , plasma membrane
- (ErbB1:ErbB2)_P:GAP:(Shc_P):Grb2:Sos [plasma membrane]: symbol c198; initial 0. (ErbB1:ErbB2)#P:GAP:(Shc#P):Grb2:Sos , plasma membrane
- (ErbB1:ErbB2)_P:GAP:(Shc_P):Grb2:Sos:cPP: symbol c204; in plasma membrane; initial 0. (ErbB1:ErbB2)#P:GAP:(Shc#P):Grb2:Sos:cPP , plasma membrane
- (ErbB1:ErbB3)_P:GAP:(Shc_P):Grb2:Sos [plasma membrane]: symbol c199; initial 0. (ErbB1:ErbB3)#P:GAP:(Shc#P):Grb2:Sos , plasma membrane
- (ErbB1:ErbB3)_P:GAP:(Shc_P):Grb2:Sos:cPP: symbol c205; in plasma membrane; initial 0. (ErbB1:ErbB3)#P:GAP:(Shc#P):Grb2:Sos:cPP , plasma membrane
- (ErbB1:ErbB4)_P:GAP:(Shc_P):Grb2:Sos [plasma membrane]: symbol c200; initial 0. (ErbB1:ErbB4)#P:GAP:(Shc#P):Grb2:Sos , plasma membrane
- (ErbB1:ErbB4)_P:GAP:(Shc_P):Grb2:Sos:cPP: symbol c206; in plasma membrane; initial 0. (ErbB1:ErbB4)#P:GAP:(Shc#P):Grb2:Sos:cPP , plasma membrane
- (ErbB1:ErbB2)_P:GAP:(Shc_P):Grb2:Sos:(Ras:GDP) [plasma membrane]: symbol c207; initial 0. (ErbB1:ErbB2)#P:GAP:(Shc#P):Grb2:Sos:(Ras:GDP) , plasma membrane
- (ErbB1:ErbB2)_P:GAP:(Shc_P):Grb2:Sos:(Ras:GDP):cPP: symbol c213; in plasma membrane; initial 0. (ErbB1:ErbB2)#P:GAP:(Shc#P):Grb2:Sos:(Ras:GDP):cPP , plasma membrane
- (ErbB1:ErbB3)_P:GAP:(Shc_P):Grb2:Sos:(Ras:GDP) [plasma membrane]: symbol c208; initial 0. (ErbB1:ErbB3)#P:GAP:(Shc#P):Grb2:Sos:(Ras:GDP) , plasma membrane
- (ErbB1:ErbB3)_P:GAP:(Shc_P):Grb2:Sos:(Ras:GDP):cPP: symbol c214; in plasma membrane; initial 0. (ErbB1:ErbB3)#P:GAP:(Shc#P):Grb2:Sos:(Ras:GDP):cPP , plasma membrane
- (ErbB1:ErbB4)_P:GAP:(Shc_P):Grb2:Sos:(Ras:GDP) [plasma membrane]: symbol c209; initial 0. (ErbB1:ErbB4)#P:GAP:(Shc#P):Grb2:Sos:(Ras:GDP) , plasma membrane
- (ErbB1:ErbB4)_P:GAP:(Shc_P):Grb2:Sos:(Ras:GDP):cPP: symbol c215; in plasma membrane; initial 0. (ErbB1:ErbB4)#P:GAP:(Shc#P):Grb2:Sos:(Ras:GDP):cPP , plasma membrane
- (ErbB1:ErbB2)_P:GAP:(Shc_P):Grb2:Sos:(Ras:GTP) [plasma membrane]: symbol c216; initial 0. (ErbB1:ErbB2)#P:GAP:(Shc#P):Grb2:Sos:(Ras:GTP) , plasma membrane
- (ErbB1:ErbB2)_P:GAP:(Shc_P):Grb2:Sos:(Ras:GTP):cPP: symbol c222; in plasma membrane; initial 0. (ErbB1:ErbB2)#P:GAP:(Shc#P):Grb2:Sos:(Ras:GTP):cPP , plasma membrane
- (ErbB1:ErbB3)_P:GAP:(Shc_P):Grb2:Sos:(Ras:GTP) [plasma membrane]: symbol c217; initial 0. (ErbB1:ErbB3)#P:GAP:(Shc#P):Grb2:Sos:(Ras:GTP) , plasma membrane
- (ErbB1:ErbB3)_P:GAP:(Shc_P):Grb2:Sos:(Ras:GTP):cPP: symbol c223; in plasma membrane; initial 0. (ErbB1:ErbB3)#P:GAP:(Shc#P):Grb2:Sos:(Ras:GTP):cPP , plasma membrane
- (ErbB1:ErbB4)_P:GAP:(Shc_P):Grb2:Sos:(Ras:GTP) [plasma membrane]: symbol c218; initial 0. (ErbB1:ErbB4)#P:GAP:(Shc#P):Grb2:Sos:(Ras:GTP) , plasma membrane
- (ErbB1:ErbB4)_P:GAP:(Shc_P):Grb2:Sos:(Ras:GTP):cPP: symbol c224; in plasma membrane; initial 0. (ErbB1:ErbB4)#P:GAP:(Shc#P):Grb2:Sos:(Ras:GTP):cPP , plasma membrane
- (ErbB1:ErbB2)_P:GAP:Grb2 [plasma membrane]: symbol c225; initial 0. (ErbB1:ErbB2)#P:GAP:Grb2 , plasma membrane
- (ErbB1:ErbB2)_P:GAP:Grb2:cPP: symbol c231; in plasma membrane; initial 0. (ErbB1:ErbB2)#P:GAP:Grb2:cPP , plasma membrane
- (ErbB1:ErbB3)_P:GAP:Grb2 [plasma membrane]: symbol c226; initial 0. (ErbB1:ErbB3)#P:GAP:Grb2 , plasma membrane
- (ErbB1:ErbB3)_P:GAP:Grb2:cPP: symbol c232; in plasma membrane; initial 0. (ErbB1:ErbB3)#P:GAP:Grb2:cPP , plasma membrane
- (ErbB1:ErbB4)_P:GAP:Grb2 [plasma membrane]: symbol c227; initial 0. (ErbB1:ErbB4)#P:GAP:Grb2 , plasma membrane
- (ErbB1:ErbB4)_P:GAP:Grb2:cPP: symbol c233; in plasma membrane; initial 0. (ErbB1:ErbB4)#P:GAP:Grb2:cPP , plasma membrane
- (ErbB1:ErbB2)_P:GAP:Grb2:Sos:(Ras:GDP) [plasma membrane]: symbol c243; initial 0. (ErbB1:ErbB2)#P:GAP:Grb2:Sos:(Ras:GDP) , plasma membrane
- (ErbB1:ErbB2)_P:GAP:Grb2:Sos:(Ras:GDP):cPP: symbol c249; in plasma membrane; initial 0. (ErbB1:ErbB2)#P:GAP:Grb2:Sos:(Ras:GDP):cPP , plasma membrane
- (ErbB1:ErbB3)_P:GAP:Grb2:Sos:(Ras:GDP) [plasma membrane]: symbol c244; initial 0. (ErbB1:ErbB3)#P:GAP:Grb2:Sos:(Ras:GDP) , plasma membrane
- (ErbB1:ErbB3)_P:GAP:Grb2:Sos:(Ras:GDP):cPP: symbol c250; in plasma membrane; initial 0. (ErbB1:ErbB3)#P:GAP:Grb2:Sos:(Ras:GDP):cPP , plasma membrane
- (ErbB1:ErbB4)_P:GAP:Grb2:Sos:(Ras:GDP) [plasma membrane]: symbol c245; initial 0. (ErbB1:ErbB4)#P:GAP:Grb2:Sos:(Ras:GDP) , plasma membrane
- (ErbB1:ErbB4)_P:GAP:Grb2:Sos:(Ras:GDP):cPP: symbol c251; in plasma membrane; initial 0. (ErbB1:ErbB4)#P:GAP:Grb2:Sos:(Ras:GDP):cPP , plasma membrane
- (ErbB1:ErbB2)_P:GAP:Grb2:Sos:(Ras:GTP) [plasma membrane]: symbol c252; initial 0. (ErbB1:ErbB2)#P:GAP:Grb2:Sos:(Ras:GTP) , plasma membrane
- (ErbB1:ErbB2)_P:GAP:Grb2:Sos:(Ras:GTP):cPP: symbol c258; in plasma membrane; initial 0. (ErbB1:ErbB2)#P:GAP:Grb2:Sos:(Ras:GTP):cPP , plasma membrane
- (ErbB1:ErbB3)_P:GAP:Grb2:Sos:(Ras:GTP) [plasma membrane]: symbol c253; initial 0. (ErbB1:ErbB3)#P:GAP:Grb2:Sos:(Ras:GTP) , plasma membrane
- (ErbB1:ErbB3)_P:GAP:Grb2:Sos:(Ras:GTP):cPP: symbol c259; in plasma membrane; initial 0. (ErbB1:ErbB3)#P:GAP:Grb2:Sos:(Ras:GTP):cPP , plasma membrane
- (ErbB1:ErbB4)_P:GAP:Grb2:Sos:(Ras:GTP) [plasma membrane]: symbol c254; initial 0. (ErbB1:ErbB4)#P:GAP:Grb2:Sos:(Ras:GTP) , plasma membrane
- (ErbB1:ErbB4)_P:GAP:Grb2:Sos:(Ras:GTP):cPP: symbol c260; in plasma membrane; initial 0. (ErbB1:ErbB4)#P:GAP:Grb2:Sos:(Ras:GTP):cPP , plasma membrane
- (ErbB1:ErbB2)_P:GAP:Grb2:Sos [plasma membrane]: symbol c234; initial 0. (ErbB1:ErbB2)#P:GAP:Grb2:Sos , plasma membrane
- (ErbB1:ErbB2)_P:GAP:Grb2:Sos:cPP: symbol c240; in plasma membrane; initial 0. (ErbB1:ErbB2)#P:GAP:Grb2:Sos:cPP , plasma membrane
- (ErbB1:ErbB3)_P:GAP:Grb2:Sos [plasma membrane]: symbol c235; initial 0. (ErbB1:ErbB3)#P:GAP:Grb2:Sos , plasma membrane
- (ErbB1:ErbB3)_P:GAP:Grb2:Sos:cPP: symbol c241; in plasma membrane; initial 0. (ErbB1:ErbB3)#P:GAP:Grb2:Sos:cPP , plasma membrane
- (ErbB1:ErbB4)_P:GAP:Grb2:Sos [plasma membrane]: symbol c236; initial 0. (ErbB1:ErbB4)#P:GAP:Grb2:Sos , plasma membrane
- (ErbB1:ErbB4)_P:GAP:Grb2:Sos:cPP: symbol c242; in plasma membrane; initial 0. (ErbB1:ErbB4)#P:GAP:Grb2:Sos:cPP , plasma membrane
- 2(ErbB2)_P:GAP:(Shc_P):Grb2 [plasma membrane]: symbol c300; initial 0. 2(ErbB2)#P:GAP:(Shc#P):Grb2 , plasma membrane
- 2(ErbB2)_P:GAP:(Shc_P):Grb2:cPP: symbol c301; in plasma membrane; initial 0. 2(ErbB2)#P:GAP:(Shc#P):Grb2:cPP , plasma membrane
- 2(ErbB2)_P:GAP:(Shc_P):Grb2:Sos [plasma membrane]: symbol c303; initial 0. 2(ErbB2)#P:GAP:(Shc#P):Grb2:Sos , plasma membrane
- 2(ErbB2)_P:GAP:(Shc_P):Grb2:Sos:cPP: symbol c304; in plasma membrane; initial 0. 2(ErbB2)#P:GAP:(Shc#P):Grb2:Sos:cPP , plasma membrane
- 2(ErbB2)_P:GAP:(Shc_P):Grb2:Sos:(Ras:GDP) [plasma membrane]: symbol c306; initial 0. 2(ErbB2)#P:GAP:(Shc#P):Grb2:Sos:(Ras:GDP) , plasma membrane
- 2(ErbB2)_P:GAP:(Shc_P):Grb2:Sos:(Ras:GDP):cPP: symbol c307; in plasma membrane; initial 0. 2(ErbB2)#P:GAP:(Shc#P):Grb2:Sos:(Ras:GDP):cPP , plasma membrane
- 2(ErbB2)_P:GAP:(Shc_P):Grb2:Sos:(Ras:GTP) [plasma membrane]: symbol c309; initial 0. 2(ErbB2)#P:GAP:(Shc#P):Grb2:Sos:(Ras:GTP) , plasma membrane
- 2(ErbB2)_P:GAP:(Shc_P):Grb2:Sos:(Ras:GTP):cPP: symbol c310; in plasma membrane; initial 0. 2(ErbB2)#P:GAP:(Shc#P):Grb2:Sos:(Ras:GTP):cPP , plasma membrane
- 2(ErbB2)_P:GAP:Grb2 [plasma membrane]: symbol c312; initial 0. 2(ErbB2)#P:GAP:Grb2 , plasma membrane
- 2(ErbB2)_P:GAP:Grb2:cPP: symbol c313; in plasma membrane; initial 0. 2(ErbB2)#P:GAP:Grb2:cPP , plasma membrane
- 2(ErbB2)_P:GAP:Grb2:Sos [plasma membrane]: symbol c315; initial 0. 2(ErbB2)#P:GAP:Grb2:Sos , plasma membrane
- 2(ErbB2)_P:GAP:Grb2:Sos:cPP: symbol c316; in plasma membrane; initial 0. 2(ErbB2)#P:GAP:Grb2:Sos:cPP , plasma membrane
- 2(ErbB2)_P:GAP:Grb2:Sos:(Ras:GDP) [plasma membrane]: symbol c318; initial 0. 2(ErbB2)#P:GAP:Grb2:Sos:(Ras:GDP) , plasma membrane
- 2(ErbB2)_P:GAP:Grb2:Sos:(Ras:GDP):cPP: symbol c319; in plasma membrane; initial 0. 2(ErbB2)#P:GAP:Grb2:Sos:(Ras:GDP):cPP , plasma membrane
- 2(ErbB2)_P:GAP:Grb2:Sos:(Ras:GTP) [plasma membrane]: symbol c321; initial 0. 2(ErbB2)#P:GAP:Grb2:Sos:(Ras:GTP) , plasma membrane
- 2(ErbB2)_P:GAP:Grb2:Sos:(Ras:GTP):cPP: symbol c322; in plasma membrane; initial 0. 2(ErbB2)#P:GAP:Grb2:Sos:(Ras:GTP):cPP , plasma membrane
- (ErbB3:ErbB2)_P:GAP:(Shc_P):Grb2 [plasma membrane]: symbol c357; initial 0. (ErbB3:ErbB2)#P:GAP:(Shc#P):Grb2 , plasma membrane
- (ErbB3:ErbB2)_P:GAP:(Shc_P):Grb2:cPP: symbol c358; in plasma membrane; initial 0. (ErbB3:ErbB2)#P:GAP:(Shc#P):Grb2:cPP , plasma membrane
- (ErbB4:ErbB2)_P:GAP:(Shc_P):Grb2 [plasma membrane]: symbol c360; initial 0. (ErbB4:ErbB2)#P:GAP:(Shc#P):Grb2 , plasma membrane
- (ErbB4:ErbB2)_P:GAP:(Shc_P):Grb2:cPP: symbol c361; in plasma membrane; initial 0. (ErbB4:ErbB2)#P:GAP:(Shc#P):Grb2:cPP , plasma membrane
- (ErbB4:ErbB2)_P:GAP:(Shc_P):Grb2:Sos [plasma membrane]: symbol c366; initial 0. (ErbB4:ErbB2)#P:GAP:(Shc#P):Grb2:Sos , plasma membrane
- (ErbB4:ErbB2)_P:GAP:(Shc_P):Grb2:Sos:cPP: symbol c367; in plasma membrane; initial 0. (ErbB4:ErbB2)#P:GAP:(Shc#P):Grb2:Sos:cPP , plasma membrane
- (ErbB3:ErbB2)_P:GAP:(Shc_P):Grb2:Sos:(Ras:GDP) [plasma membrane]: symbol c369; initial 0. (ErbB3:ErbB2)#P:GAP:(Shc#P):Grb2:Sos:(Ras:GDP) , plasma membrane
- (ErbB3:ErbB2)_P:GAP:(Shc_P):Grb2:Sos:(Ras:GDP):cPP: symbol c370; in plasma membrane; initial 0. (ErbB3:ErbB2)#P:GAP:(Shc#P):Grb2:Sos:(Ras:GDP):cPP , plasma membrane
- (ErbB4:ErbB2)_P:GAP:(Shc_P):Grb2:Sos:(Ras:GDP) [plasma membrane]: symbol c372; initial 0. (ErbB4:ErbB2)#P:GAP:(Shc#P):Grb2:Sos:(Ras:GDP) , plasma membrane
- (ErbB4:ErbB2)_P:GAP:(Shc_P):Grb2:Sos:(Ras:GDP):cPP: symbol c373; in plasma membrane; initial 0. (ErbB4:ErbB2)#P:GAP:(Shc#P):Grb2:Sos:(Ras:GDP):cPP , plasma membrane
- (ErbB3:ErbB2)_P:GAP:(Shc_P):Grb2:Sos:(Ras:GTP) [plasma membrane]: symbol c375; initial 0. (ErbB3:ErbB2)#P:GAP:(Shc#P):Grb2:Sos:(Ras:GTP) , plasma membrane
- (ErbB3:ErbB2)_P:GAP:(Shc_P):Grb2:Sos:(Ras:GTP):cPP: symbol c376; in plasma membrane; initial 0. (ErbB3:ErbB2)#P:GAP:(Shc#P):Grb2:Sos:(Ras:GTP):cPP , plasma membrane
- (ErbB4:ErbB2)_P:GAP:(Shc_P):Grb2:Sos:(Ras:GTP) [plasma membrane]: symbol c378; initial 0. (ErbB4:ErbB2)#P:GAP:(Shc#P):Grb2:Sos:(Ras:GTP) , plasma membrane
- (ErbB4:ErbB2)_P:GAP:(Shc_P):Grb2:Sos:(Ras:GTP):cPP: symbol c379; in plasma membrane; initial 0. (ErbB4:ErbB2)#P:GAP:(Shc#P):Grb2:Sos:(Ras:GTP):cPP , plasma membrane
- (ErbB3:ErbB2)_P:GAP:Grb2 [plasma membrane]: symbol c381; initial 0. (ErbB3:ErbB2)#P:GAP:Grb2 , plasma membrane
- (ErbB3:ErbB2)_P:GAP:Grb2:cPP: symbol c382; in plasma membrane; initial 0. (ErbB3:ErbB2)#P:GAP:Grb2:cPP , plasma membrane
- (ErbB3:ErbB2)_P:GAP:(Shc_P):Grb2:Sos [plasma membrane]: symbol c363; initial 0. (ErbB3:ErbB2)#P:GAP:(Shc#P):Grb2:Sos , plasma membrane
- (ErbB3:ErbB2)_P:GAP:(Shc_P):Grb2:Sos:cPP: symbol c364; in plasma membrane; initial 0. (ErbB3:ErbB2)#P:GAP:(Shc#P):Grb2:Sos:cPP , plasma membrane
- (ErbB4:ErbB2)_P:GAP:Grb2 [plasma membrane]: symbol c384; initial 0. (ErbB4:ErbB2)#P:GAP:Grb2 , plasma membrane
- (ErbB4:ErbB2)_P:GAP:Grb2:cPP: symbol c385; in plasma membrane; initial 0. (ErbB4:ErbB2)#P:GAP:Grb2:cPP , plasma membrane
- (ErbB3:ErbB2)_P:GAP:Grb2:Sos [plasma membrane]: symbol c387; initial 0. (ErbB3:ErbB2)#P:GAP:Grb2:Sos , plasma membrane
- (ErbB3:ErbB2)_P:GAP:Grb2:Sos:cPP: symbol c388; in plasma membrane; initial 0. (ErbB3:ErbB2)#P:GAP:Grb2:Sos:cPP , plasma membrane
- (ErbB4:ErbB2)_P:GAP:Grb2:Sos [plasma membrane]: symbol c390; initial 0. (ErbB4:ErbB2)#P:GAP:Grb2:Sos , plasma membrane
- (ErbB4:ErbB2)_P:GAP:Grb2:Sos:cPP: symbol c391; in plasma membrane; initial 0. (ErbB4:ErbB2)#P:GAP:Grb2:Sos:cPP , plasma membrane
- (ErbB3:ErbB2)_P:GAP:Grb2:Sos:(Ras:GDP) [plasma membrane]: symbol c393; initial 0. (ErbB3:ErbB2)#P:GAP:Grb2:Sos:(Ras:GDP) , plasma membrane
- (ErbB3:ErbB2)_P:GAP:Grb2:Sos:(Ras:GDP):cPP: symbol c394; in plasma membrane; initial 0. (ErbB3:ErbB2)#P:GAP:Grb2:Sos:(Ras:GDP):cPP , plasma membrane
- (ErbB4:ErbB2)_P:GAP:Grb2:Sos:(Ras:GDP) [plasma membrane]: symbol c396; initial 0. (ErbB4:ErbB2)#P:GAP:Grb2:Sos:(Ras:GDP) , plasma membrane
- (ErbB4:ErbB2)_P:GAP:Grb2:Sos:(Ras:GDP):cPP: symbol c397; in plasma membrane; initial 0. (ErbB4:ErbB2)#P:GAP:Grb2:Sos:(Ras:GDP):cPP , plasma membrane
- (ErbB3:ErbB2)_P:GAP:Grb2:Sos:(Ras:GTP) [plasma membrane]: symbol c399; initial 0. (ErbB3:ErbB2)#P:GAP:Grb2:Sos:(Ras:GTP) , plasma membrane
- (ErbB3:ErbB2)_P:GAP:Grb2:Sos:(Ras:GTP):cPP: symbol c400; in plasma membrane; initial 0. (ErbB3:ErbB2)#P:GAP:Grb2:Sos:(Ras:GTP):cPP , plasma membrane
- (ErbB4:ErbB2)_P:GAP:Grb2:Sos:(Ras:GTP) [plasma membrane]: symbol c402; initial 0. (ErbB4:ErbB2)#P:GAP:Grb2:Sos:(Ras:GTP) , plasma membrane
- (ErbB4:ErbB2)_P:GAP:Grb2:Sos:(Ras:GTP):cPP: symbol c403; in plasma membrane; initial 0. (ErbB4:ErbB2)#P:GAP:Grb2:Sos:(Ras:GTP):cPP , plasma membrane
- cPP [endosomal membrane]: symbol c9; initial 0. cPP , endosomal membrane
- (ErbB4:ErbB2)_P:GAP:Grb2:Sos:(Ras:GTP) [endosomal membrane]: symbol c404; initial 0. (ErbB4:ErbB2)#P:GAP:Grb2:Sos:(Ras:GTP) , endosomal membrane
- (ErbB3:ErbB2)_P:GAP:Grb2:Sos:(Ras:GTP) [endosomal membrane]: symbol c401; initial 0. (ErbB3:ErbB2)#P:GAP:Grb2:Sos:(Ras:GTP) , endosomal membrane
- (ErbB4:ErbB2)_P:GAP:Grb2:Sos:(Ras:GDP) [endosomal membrane]: symbol c398; initial 0. (ErbB4:ErbB2)#P:GAP:Grb2:Sos:(Ras:GDP) , endosomal membrane
- (ErbB3:ErbB2)_P:GAP:Grb2:Sos:(Ras:GDP) [endosomal membrane]: symbol c395; initial 0. (ErbB3:ErbB2)#P:GAP:Grb2:Sos:(Ras:GDP) , endosomal membrane
- (ErbB4:ErbB2)_P:GAP:Grb2:Sos [endosomal membrane]: symbol c392; initial 0. (ErbB4:ErbB2)#P:GAP:Grb2:Sos , endosomal membrane
- (ErbB3:ErbB2)_P:GAP:Grb2:Sos [endosomal membrane]: symbol c389; initial 0. (ErbB3:ErbB2)#P:GAP:Grb2:Sos , endosomal membrane
- (ErbB4:ErbB2)_P:GAP:Grb2 [endosomal membrane]: symbol c386; initial 0. (ErbB4:ErbB2)#P:GAP:Grb2 , endosomal membrane
- (ErbB3:ErbB2)_P:GAP:(Shc_P):Grb2:Sos [endosomal membrane]: symbol c365; initial 0. (ErbB3:ErbB2)#P:GAP:(Shc#P):Grb2:Sos , endosomal membrane
- (ErbB3:ErbB2)_P:GAP:Grb2 [endosomal membrane]: symbol c383; initial 0. (ErbB3:ErbB2)#P:GAP:Grb2 , endosomal membrane
- (ErbB4:ErbB2)_P:GAP:(Shc_P):Grb2:Sos:(Ras:GTP) [endosomal membrane]: symbol c380; initial 0. (ErbB4:ErbB2)#P:GAP:(Shc#P):Grb2:Sos:(Ras:GTP) , endosomal membrane
- (ErbB3:ErbB2)_P:GAP:(Shc_P):Grb2:Sos:(Ras:GTP) [endosomal membrane]: symbol c377; initial 0. (ErbB3:ErbB2)#P:GAP:(Shc#P):Grb2:Sos:(Ras:GTP) , endosomal membrane
- (ErbB4:ErbB2)_P:GAP:(Shc_P):Grb2:Sos:(Ras:GDP) [endosomal membrane]: symbol c374; initial 0. (ErbB4:ErbB2)#P:GAP:(Shc#P):Grb2:Sos:(Ras:GDP) , endosomal membrane
- (ErbB3:ErbB2)_P:GAP:(Shc_P):Grb2:Sos:(Ras:GDP) [endosomal membrane]: symbol c371; initial 0. (ErbB3:ErbB2)#P:GAP:(Shc#P):Grb2:Sos:(Ras:GDP) , endosomal membrane
- (ErbB4:ErbB2)_P:GAP:(Shc_P):Grb2:Sos [endosomal membrane]: symbol c368; initial 0. (ErbB4:ErbB2)#P:GAP:(Shc#P):Grb2:Sos , endosomal membrane
- (ErbB4:ErbB2)_P:GAP:(Shc_P):Grb2 [endosomal membrane]: symbol c362; initial 0. (ErbB4:ErbB2)#P:GAP:(Shc#P):Grb2 , endosomal membrane
- (ErbB3:ErbB2)_P:GAP:(Shc_P):Grb2 [endosomal membrane]: symbol c359; initial 0. (ErbB3:ErbB2)#P:GAP:(Shc#P):Grb2 , endosomal membrane
- 2(ErbB2)_P:GAP:Grb2:Sos:(Ras:GTP) [endosomal membrane]: symbol c323; initial 0. 2(ErbB2)#P:GAP:Grb2:Sos:(Ras:GTP) , endosomal membrane
- 2(ErbB2)_P:GAP:Grb2:Sos:(Ras:GDP) [endosomal membrane]: symbol c320; initial 0. 2(ErbB2)#P:GAP:Grb2:Sos:(Ras:GDP) , endosomal membrane
- 2(ErbB2)_P:GAP:Grb2:Sos [endosomal membrane]: symbol c317; initial 0. 2(ErbB2)#P:GAP:Grb2:Sos , endosomal membrane
- 2(ErbB2)_P:GAP:Grb2 [endosomal membrane]: symbol c314; initial 0. 2(ErbB2)#P:GAP:Grb2 , endosomal membrane
- 2(ErbB2)_P:GAP:(Shc_P):Grb2:Sos:(Ras:GTP) [endosomal membrane]: symbol c311; initial 0. 2(ErbB2)#P:GAP:(Shc#P):Grb2:Sos:(Ras:GTP) , endosomal membrane

This is Chen2009 - ErbB Signaling (BioModels BIOMD0000000255).

Organism: Homo sapiens
Publication: PMID 19156131
Annotated as: GO:0007265, GO:0000165, Reactome REACT_9417.3, GO:0007173

This is A431 IERMv1.0 model described in the article
Input-output behavior of ErbB signaling pathways as revealed by a mass action model trained against dynamic data.
William W Chen, Birgit Schoeberl, Paul J Jasper, Mario Niepel, Ulrik B Nielsen, Douglas A Lauffenburger and Peter K Sorger. Molecular Systems Biology 2009; 5:239. PMID: 19156131 , DOI: 10.1038/msb.2008.74
Abstract:
The ErbB signaling pathways, which regulate diverse physiological responses such as cell survival, proliferation and motility, have been subjected to extensive molecular analysis. Nonetheless, it remains poorly understood how different ligands induce different responses and how this is affected by oncogenic mutations. To quantify signal flow through ErbB-activated pathways we have constructed, trained and analyzed a mass action model of immediate-early signaling involving ErbB1-4 receptors (EGFR, HER2/Neu2, ErbB3 and ErbB4), and the MAPK and PI3K/Akt cascades. We find that parameter sensitivity is strongly dependent on the feature (e.g. ERK or Akt activation) or condition (e.g. EGF or heregulin stimulation) under examination and that this context dependence is informative with respect to mechanisms of signal propagation. Modeling predicts log-linear amplification so that significant ERK and Akt activation is observed at ligand concentrations far below the K(d) for receptor binding. However, MAPK and Akt modules isolated from the ErbB model continue to exhibit switch-like responses. Thus, key system-wide features of ErbB signaling arise from nonlinear interaction among signaling elements, the properties of which appear quite different in context and in isolation.
The sbml model is available as supplemental material to the article and at http://www.cdpcenter.org/resources/models/chen-et-al-2008/ . It was slightly changed to make it valid SBML and to incorporate the step functions, described in the readme file and needed for inhibitor preincubation. the equilibration processes end at 1800 sec, so to reproduce the dynamics shown in the publication and supplemental material, only the time points after 1800 need to be considered. The parameter set is the hand fitted one used for Sfigure 3 in the supplemental materials. All species are in molecules, apart from HRG, EGF and Inh, which are in M.
The results shown in SFigure 3 can be calculated dividing the parameters ERK_PP , AKT_PP and ERB_B1_P_tot by ERK_t , AKT_t and EGFR_t , respectively. Somehow we did not find the right scaleing factor for the phosphorylated ErbB1 receptor. Therefore the model does only qualitatively reproduces the timecourses shown in the first row of Sfigure 3. (part 1 of 9)